Rifamycin W-hemiacetal (cpd10420) in ModelSEED biochemistry

formula C35H42NO11, charge -1, mass 652.0; SMILES C/C1=C/C=C/[C@H](C)[C@H](O)[C@@H](C)[C@@H](O)[C@@H](C)[C@@H]2OC(O)[C@@H](/C=C(\C)C(=O)c3c([O-])c(C)c(O)c4c3C(=O)C=C(NC1=O)C4=O)[C@H](O)[C@H]2C; InChIKey NCODPHFFVLKXKM-UIYPQIFSSA-M

Synonyms: rifamycin W hemiacetal

KEGG C14722; MetaCyc CPD-10240

Formed in:
- Rifamycin W <=> 2 H+ + Rifamycin W-hemiacetal (rxn07178)
- H+ + Rifamycin W + Acceptor <=> Rifamycin W-hemiacetal + Donor-H2 (rxn44097)
Consumed in:
- Methane + Rifamycin W-hemiacetal => Rifamycin W (rxn04799)
- H+ + Rifamycin W-hemiacetal <=> Demethyl-desacetyl-rifamycin S (rxn04801)